IlvY regulon
Shewanella sp W3-18-1, RegPrecise 3

Biological process: Branched-chain amino acid biosynthesis
Effector: Acetohydroxybutyrate; 2-Acetolactate
Regulator family: LysR
Regulator locus tag: Sputw3181_3756
Regulog: IlvY - Shewanellaceae
Regulator type: Transcription factor
Regulation mode: activator (repressor)
Size: 2 genes in 2 operons
Method: comparative genomics reconstruction; positions are relative to the first gene's start codon

Regulated operons:
Operon ilvC
  Sites: GTTGCGAATAATGCAAT at -147 (score 5); ATATCATTTTAAGCAAC at -116 (score 4.8)
  ilvC (Sputw3181_3755): Ketol-acid reductoisomerase (EC 1.1.1.86)
Operon ilvY
  Sites: GTTGCTTAAAATGATAT at -97 (score 4.8); ATTGCATTATTCGCAAC at -66 (score 5)
  ilvY (Sputw3181_3756): HTH-type transcriptional regulator IlvY
